EC 3.5.1.123: gamma-glutamylanilide hydrolase

Reaction catalysed:
- N(5)-phenyl-L-glutamine + H2O = aniline + L-glutamate + H(+)
Comments:
- The enzyme, characterized from the bacterium Acinetobacter sp. YAA, catalyzes the opposite reaction from that catalyzed by EC 6.3.1.18, which is part of an aniline degradation pathway.
- Its purpose is likely to maintain a low concentration of N(5)-phenyl-L-glutamine, which is potentially toxic.
Class: Hydrolases (EC 3.-.-.-) > Acting on carbon-nitrogen bonds, other than peptide bonds (EC 3.5.-.-) > In linear amides (EC 3.5.1.-)
Rhea reactions: N(5)-phenyl-L-glutamine + H2O = aniline + L-glutamate + H(+) (RHEA:50684)

Swiss-Prot proteins (1 in 1 organisms):
- Acinetobacter sp: atdA2 (Q44250)
